ribonuclease D (rnd, PA1294)

Organism: Pseudomonas aeruginosa PAO1
Location: Cytoplasmic
General function: RNA metabolic process, nucleobase-containing compound metabolic process, cellular metabolic process, tRNA processing
Specific function: GTP diphosphokinase activity, nucleic acid binding, 3'-5' exonuclease activity, nucleotide binding, catalytic activity, ribonuclease D activity

Reactions
a tRNA precursor with a 5' extension and a short 3' extension => a tRNA precursor with a 5' extension + a ribonucleoside 5'-monophosphate
a tRNA precursor with a short 3' extension => an uncharged tRNA + n a nucleoside 5'-monophosphate
Water => Nucleoside-Monophosphates
Water => Ribonucleoside-Monophosphates

Gene Ontology
Component: intracellular
Function: GTP diphosphokinase activity; nucleic acid binding; 3'-5' exonuclease activity; nucleotide binding; catalytic activity; ribonuclease D activity
Process: RNA metabolic process; nucleobase-containing compound metabolic process; cellular metabolic process; tRNA processing